Source: MetaCyc pathway diagram

Processes:
1. CO2 + AIR => 2 H+ + CAIR
   catalysed by: AIRC; phosphoribosylaminoimidazole carboxylase
2. ATP + CAIR + asp => SAICAR + H+ + phosphate + ADP
   catalysed by: AIRC; PurC (inhibited by maleate, IMP); Ade1 (needs or is activated by Mg2+) (inhibited by UTP, CTP, AIR, AICAR)
3. SAICAR <=> fumarate + AICAR
   catalysed by: Ade13; adenylosuccinate lyase; PurB
4. a 10-formyltetrahydrofolate + AICAR <=> a tetrahydrofolate + FAICAR
   catalysed by: bifunctional purine biosynthesis protein ADE16; PurH; bifunctional purine biosynthesis protein ADE17; ATIC
5. FAICAR <=> H2O + IMP
   catalysed by: bifunctional purine biosynthesis protein ADE17; bifunctional purine biosynthesis protein ADE16; PurH; PurO; ATIC

Pathway name: inosine-5'-phosphate biosynthesis II

Identifier: PWY-6124
